AMP biosynthesis via salvage pathway in Streptococcus equi subsp. zooepidemicus (strain H70)

Class: Purine metabolism

Sub-pathway: AMP from ADP
Step 1 of 1: Adenylate kinase, gene adk (SZO_00710), UniProt C0ME26, EC 2.7.4.3
  AMP + ATP = 2 ADP [RHEA:12973]
  Location: Cytoplasm
  Function: Catalyzes the reversible transfer of the terminal phosphate group between ATP and AMP. Plays an important role in cellular energy homeostasis and in adenine nucleotide metabolism.
  Evidence for the pathway: by sequence model

Sub-pathway: AMP from adenine
Step 1 of 1: Adenine phosphoribosyltransferase, gene apt (SZO_07200), UniProt C0MDK3, EC 2.4.2.7
  AMP + diphosphate = 5-phospho-alpha-D-ribose 1-diphosphate + adenine [RHEA:16609]
  Location: Cytoplasm
  Function: Catalyzes a salvage reaction resulting in the formation of AMP, that is energically less costly than de novo synthesis.
  Evidence for the pathway: by sequence model
